3-hydroxyisobutyrate dehydrogenase
KEGG ortholog K00020
Symbol: HIBADH, mmsB
EC: 1.1.1.31

Reactions catalysed:
(S)-3-Hydroxyisobutyrate + NAD+ <=> (S)-Methylmalonate semialdehyde + NADH + H+ (R05066)

Pathways:
Valine, leucine and isoleucine degradation (map00280)
Metabolic pathways (map01100)

Functional classification:
Enzymes > 1. Oxidoreductases > 1.1  Acting on the CH-OH group of donors > 1.1.1  With NAD+ or NADP+ as acceptor > 1.1.1.31  3-hydroxyisobutyrate dehydrogenase

Genes in model organisms:
Homo sapiens (human): HIBADH
Mus musculus (house mouse): Hibadh
Caenorhabditis elegans (nematode): B0250.5
Arabidopsis thaliana (thale cress): AT1G71170, AT1G71180, AT4G29120
Rattus norvegicus (rat): Hibadh
Danio rerio (zebrafish): hibadhb, hibadha
Oryza sativa japonica (Japanese rice): 4326545
Mycobacterium tuberculosis H37Rv: mmsB
Pseudomonas aeruginosa PAO1: PA1576, PA3312, mmsB

Cross-references:
COG: COG2084
GO: 0008442

References:
Loupatty FJ et al. Clinical, biochemical, and molecular findings in three patients with 3-hydroxyisobutyric aciduria. Mol Genet Metab 87:243-8 (2006) doi:10.1016/j.ymgme.2005.09.019
